Long-Chain-Acyl-ACPs (cpd27419) in ModelSEED biochemistry

formula C27H49N3O9PR3S, charge 0; SMILES *CCCCCCCCCCCCC(=O)SCCNC(=O)CCNC(=O)[C@H](O)C(C)(C)COP(=O)([O-])OC[C@H]([NH2+]*)C(*)=O

Synonyms: Long-Chain-acyl-PpsAE; a fatty acyl-[ACP]; a fatty acyl-[acp]; a long-chain acyl-[(phenol)carboxyphthiodiolenone synthase]; a long-chain acyl-[acp]; a long-chain acyl-[acyl-carrier protein]; a long-chain fatty acyl-[acyl-carrier protein]; a long-chain fatty acyl-[mycocerosic acid synthase]

MetaCyc Long-Chain-Acyl-ACPs, Long-Chain-acyl-PpsAE, long-chain-fatty-acyl-MAS

Formed in:
- ATP + ACP + Long-Chain-Fatty-Acids <=> PPi + AMP + Long-Chain-Acyl-ACPs (rxn19053, EC 6.2.1.20)
- ACP + Long-Chain-Aldehydes + NAD-P-OR-NOP <=> H+ + Long-Chain-Acyl-ACPs + NADH-P-OR-NOP (rxn22064, EC 1.2.1.80)
- ACP + Long-chain-fatty-acyl-AMPs <=> AMP + H+ + Long-Chain-Acyl-ACPs (rxn45893)
- ATP + Carboxylic acid + ACP <=> PPi + AMP + Long-Chain-Acyl-ACPs (rxn49493)
Consumed in:
- Malonyl-CoA + Long-Chain-Acyl-ACPs <=> CoA + 2 CO2 + ACP + Terminal-Olefins (rxn23514, EC 2.3.1.-)
- 8 NADPH + 12 H+ + 4 D-methylmalonyl-CoA + Long-Chain-Acyl-ACPs <=> 4 H2O + 8 NADP + 4 CoA + 4 CO2 + Tetramethylated-mycocerosyl-MAS (rxn41034, EC 2.3.1.111)
- O2 + 2 H+ + Long-Chain-Acyl-ACPs + Reduced-flavodoxins <=> H2O + Oxidized-flavodoxins + 7-Hydroxyacyl-acyl-carrier-proteins (rxn41035)
- 2 NADPH + 3 H+ + D-methylmalonyl-CoA + Long-Chain-Acyl-ACPs <=> H2O + 2 NADP + CoA + CO2 + mycocerosyl-MAS (rxn42060)
- 6 NADPH + 9 H+ + 3 D-methylmalonyl-CoA + Long-Chain-Acyl-ACPs <=> 3 H2O + 6 NADP + 3 CoA + 3 CO2 + Tri-methylated-mycocerosyl-MAS (rxn44348)
- 5 NADPH + 10 H+ + 3 Malonyl-CoA + Long-Chain-Acyl-ACPs <=> 2 H2O + 5 NADP + 5 CoA + 5 CO2 + Carboxyphthiodiolenone-PpsAE (rxn45250)
- H2O + Long-Chain-Acyl-ACPs <=> H+ + ACP + Long-Chain-Fatty-Acids (rxn45865)
- 3 O2 + Long-Chain-Acyl-ACPs + 2 Reduced-flavodoxins <=> 3 H2O + H+ + Pimelyl-[acyl-carrier protein] + 2 Oxidized-flavodoxins + n-Alkanals (rxn47394, EC 1.14.14.46)
- S-Adenosyl-L-methionine + Long-Chain-Acyl-ACPs <=> H+ + 5-Methylthioadenosine + ACP + N-Acyl-L-homoserine lactone (rxn48597)
- L-1-Lysophosphatidylethanolamine + Long-Chain-Acyl-ACPs <=> ACP + a 1,2-diacyl-sn-glycero-3-phosphoethanolamine (rxn48609)
- Galbeta1->3acyl1Gro + Long-Chain-Acyl-ACPs <=> ACP + a 1,2-diacyl-3-O-(beta-D-galactosyl)-sn-glycerol (rxn49114)
- H+ + Malonyl-acyl-carrierprotein- + Long-Chain-Acyl-ACPs <=> CO2 + ACP + 3-Oxoacyl-[acyl-carrier protein] (rxn49510)
- Phosphate + Long-Chain-Acyl-ACPs <=> ACP + Acyl phosphate (rxn51523)
- 1-Acyl-sn-glycerol 3-phosphate + Long-Chain-Acyl-ACPs <=> ACP + a 1,2-diacyl-sn-glycero-3-phosphate (rxn51524)
- Glycerol-3-phosphate + Long-Chain-Acyl-ACPs <=> 1-Acyl-sn-glycerol 3-phosphate + ACP (rxn51525)
- H2O + Long-Chain-Acyl-ACPs <=> Carboxylic acid + H+ + ACP (rxn51945)
- Long-Chain-Acyl-ACPs + a lyso-ornithine lipid <=> ACP + an N(2)-[(3R)-3-(acyloxy)acyl]-L-ornithine lipid (rxn53963)
- Long-Chain-Acyl-ACPs + a 1,2-diacylglycerol <=> ACP + a triacylglycerol (rxn56467)
- Long-Chain-Acyl-ACPs + an alpha-Kdo-(2->4)-alpha-Kdo-(2->6)-lipid IVA <=> ACP + an alpha-Kdo-(2->4)-alpha-Kdo-(2->6)-(acyl)-lipid IVA (rxn56706)
- Long-Chain-Acyl-ACPs + an alpha-Kdo-(2->4)-alpha-Kdo-(2->6)-(acyl)-lipid IVA <=> ACP + an alpha-Kdo-(2->4)-alpha-Kdo-(2->6)-(acyl)2-lipid A (rxn56707)
- Long-Chain-Acyl-ACPs + L-lysyl-[protein] <=> H+ + ACP + N(6)-(fatty acyl)-L-lysyl-[protein] (rxn56971)
- ETF-Oxidized + Long-Chain-Acyl-ACPs <=> ETF-Reduced + a (2Z)-unsaturated long-chain fatty acyl-[acp] (rxn57538)
- Malonyl-acyl-carrierprotein- + Long-Chain-Acyl-ACPs <=> CO2 + ACP + a long-chain 3-oxoacyl-[acp] (rxn57695)